Organism: Homo sapiens

Regulation collected from pathway and interaction resources:
1. PLK1 (Serine/threonine-protein kinase PLK1) activates [this gene product] [HINT, PhosphoSite, SIGNOR; PMID 19596235, 32707033, 30297404]
2. HCK (Tyrosine-protein kinase HCK) acts on [this gene product] [HPRD, PhosphoPoint, SPIKE; PMID 12029088, 17145710]
3. Phosphorylation at Ser686 by PLK1 [PhosphoSite, SIGNOR; PMID 30297404]
4. Phosphorylation at Ser695 by PLK1 [PhosphoSite, SIGNOR; PMID 30297404]
5. Binding partners, no direction known: MED31 [HPRD, SPIKE; PMID 16169070, 17145710]; RAB35 [HPRD, SPIKE; PMID 16169070, 17145710]; RUVBL1 [HINT, IntAct, SPIKE; PMID 17353931, 33961781, 35271311]; RUVBL2 [HINT, IntAct, SPIKE; PMID 17353931, 33961781, 35271311, 17145710]

Intercellular roles and location: intracellular

Target: WDCP
Identifier: Q9H6R7
Protein name: WD repeat and coiled-coil-containing protein